EC 2.4.2.51: anthocyanidin 3-O-glucoside 2'''-O-xylosyltransferase

Class: Transferases (EC 2.-.-.-) > Glycosyltransferases (EC 2.4.-.-) > Pentosyltransferases (EC 2.4.2.-)
Reaction catalysed:
- an anthocyanidin 3-O-beta-D-glucoside + UDP-alpha-D-xylose = an anthocyanidin 3-O-beta-D-sambubioside + UDP + 2 H(+)
Rhea reactions: an anthocyanidin 3-O-beta-D-glucoside + UDP-alpha-D-xylose = an anthocyanidin 3-O-beta-D-sambubioside + UDP + 2 H(+) (RHEA:35443)
Comments:
- Isolated from the plants Matthiola incana (stock) and Arabidopsis thaliana (mouse-eared cress).
- The enzyme has similar activity with the 3-glucosides of pelargonidin, cyanidin, delphinidin, quercetin and kaempferol as well as with cyanidin 3-O-rhamnosyl-(1->6)-glucoside and cyanidin 3-O-(6-acylglucoside).
- There is no activity with other UDP-sugars or with cyanidin 3,5-diglucoside.
Pathways recorded on its proteins:
- Secondary metabolite biosynthesis; flavonoid biosynthesis (1)

Swiss-Prot proteins (1 in 1 organisms):
- Arabidopsis thaliana (Mouse-ear cress): A3G2XYLT (Q9LVW3)
